Organism: Homo sapiens
Source: CORUM
Cell line: HEK293T cells
Purification: coimmunoprecipitation
Reference: PMID 21980433

Subunits (2):
- GHR (growth hormone receptor): Growth hormone receptor
- SOCS2 (suppressor of cytokine signaling 2): Suppressor of cytokine signaling 2

Complex: GHR-SOCS2 complex
The suppressor of cytokine signalling 2 (SOCS) is a key regulator of GHR sensitivity. SOCS2 regulates cellular GHR levels through direct ubiquitination and in a proteasomally dependent manner (PMID: 21980433). The growth hormone receptor GHR is post-translationally cleaved to produce soluble growth hormone-binding protein GHBP. The protein in this complex is GHR.
Functions: protein ubiquitination; cytokine-mediated signaling pathway; growth hormone receptor signaling pathway
